Lipopolysaccharides (part 6 of 14)
Rattus norvegicus, Comparative Toxicogenomics Database, MeSH D008070

- Lipopolysaccharides promotes the reaction [Zymosan results in increased expression of IL2 protein] (PMID 16192389)
- Thioctic Acid inhibits the reaction [Lipopolysaccharides results in increased secretion of IL2 protein] (PMID 21195065)
- MIRLET7I mRNA affects the reaction [Lipopolysaccharides results in increased expression of IL23A mRNA] (PMID 21742974)
- MIRLET7I mRNA affects the reaction [Lipopolysaccharides results in increased expression of IL27 mRNA] (PMID 21742974)
- gossypin inhibits the reaction [Lipopolysaccharides results in decreased expression of IL4 protein] (PMID 37148149)
- gossypin inhibits the reaction [Lipopolysaccharides results in increased expression of IL5 protein] (PMID 37148149)
- 1,3-bis(4-hydroxyphenyl)-4-methyl-5-(4-(2-piperidinylethoxy)phenol)-1H-pyrazole inhibits the reaction [notoginsenoside R1 inhibits the reaction [Lipopolysaccharides results in increased expression of IL6 mRNA]] (PMID 25738436)
- 17-(dimethylaminoethylamino)-17-demethoxygeldanamycin inhibits the reaction [Lipopolysaccharides results in increased expression of IL6 protein] (PMID 27224288)
- 2-(2-amino-3-methoxyphenyl)-4H-1-benzopyran-4-one inhibits the reaction [Lipopolysaccharides results in increased expression of IL6 mRNA] (PMID 20519841)
- 2-(2-amino-3-methoxyphenyl)-4H-1-benzopyran-4-one inhibits the reaction [Lipopolysaccharides results in increased expression of IL6 protein] (PMID 10469353)
- [2,4,5,2',4',5'-hexachlorobiphenyl co-treated with PCB 180] inhibits the reaction [Lipopolysaccharides results in increased secretion of IL6 protein] (PMID 26141388)
- [2,4,5,2',5'-pentachlorobiphenyl co-treated with 2,4,5,2',4',5'-hexachlorobiphenyl co-treated with PCB 180] inhibits the reaction [Lipopolysaccharides results in increased secretion of IL6 protein] (PMID 26141388)
- [2,4,5,2',5'-pentachlorobiphenyl co-treated with 2,4,5,2',4',5'-hexachlorobiphenyl] inhibits the reaction [Lipopolysaccharides results in increased secretion of IL6 protein] (PMID 26141388)
- [2,4,5,2',5'-pentachlorobiphenyl co-treated with PCB 180] inhibits the reaction [Lipopolysaccharides results in increased secretion of IL6 protein] (PMID 26141388)
- 3-(2-hydroxy-4-(1,1-dimethylheptyl)phenyl)-4-(3-hydroxypropyl)cyclohexanol inhibits the reaction [Lipopolysaccharides results in increased expression of IL6 protein] (PMID 21492165)
- 8-Bromo Cyclic Adenosine Monophosphate inhibits the reaction [Lipopolysaccharides results in increased secretion of IL6 protein] (PMID 21803157)
- Acetylcysteine analog inhibits the reaction [Lipopolysaccharides results in increased expression of IL6 protein] (PMID 18257742)
- Acetylcysteine inhibits the reaction [[Buthionine Sulfoximine co-treated with Lipopolysaccharides] results in increased secretion of IL6 protein] (PMID 11970852)
- Acetylcysteine inhibits the reaction [Lipopolysaccharides results in increased secretion of IL6 protein] (PMID 11970852)
- Albuterol inhibits the reaction [Lipopolysaccharides results in increased expression of IL6 protein] (PMID 20519841)
- Aminoimidazole Carboxamide analog inhibits the reaction [Lipopolysaccharides results in increased expression of IL6 protein] (PMID 19853624)
- andrographolide inhibits the reaction [Lipopolysaccharides results in increased expression of IL6 protein] (PMID 38229310)
- Apigenin inhibits the reaction [Lipopolysaccharides results in increased expression of IL6 protein] (PMID 25557508)
- [Asbestos, Serpentine co-treated with Lipopolysaccharides] results in increased expression of IL6 mRNA (PMID 9400719)
- Ascorbic Acid inhibits the reaction [Formaldehyde inhibits the reaction [Lipopolysaccharides results in increased expression of IL6 mRNA]] (PMID 27020608)
- astressin-2B promotes the reaction [Lipopolysaccharides results in increased secretion of IL6 protein] (PMID 12746300)
- bisphenol A diglycidyl ether inhibits the reaction [Curcumin inhibits the reaction [Lipopolysaccharides results in increased expression of IL6 protein]] (PMID 29480285)
- Buthionine Sulfoximine promotes the reaction [Lipopolysaccharides results in increased secretion of IL6 protein] (PMID 11970852, 12433058)
- Cadmium inhibits the reaction [Lipopolysaccharides results in increased expression of IL6 mRNA] (PMID 27496894)
- Caffeine promotes the reaction [Lipopolysaccharides results in increased expression of IL6 protein] (PMID 29055810)
- Cannabidiol inhibits the reaction [Lipopolysaccharides results in increased expression of IL6 protein] (PMID 21492165)
- cannabigerol inhibits the reaction [Lipopolysaccharides results in increased secretion of IL6 protein] (PMID 22971837)
- Carmustine promotes the reaction [Lipopolysaccharides results in increased secretion of IL6 protein] (PMID 11970852, 12433058)
- Carrageenan promotes the reaction [Lipopolysaccharides results in increased expression of IL6 mRNA] (PMID 22330755)
- Clenbuterol inhibits the reaction [Lipopolysaccharides results in increased expression of IL6 protein] (PMID 15021963)
- cobaltiprotoporphyrin promotes the reaction [Lipopolysaccharides results in increased expression of IL6 protein] (PMID 25436953)
- Colforsin inhibits the reaction [Lipopolysaccharides results in increased secretion of IL6 protein] (PMID 21803157)
- cordycepin inhibits the reaction [Lipopolysaccharides results in increased secretion of IL6 protein] (PMID 29702279)
- Curcumin affects the reaction [Lipopolysaccharides affects the expression of IL6 protein] (PMID 35549587)
- Curcumin inhibits the reaction [[Lipopolysaccharides co-treated with Tobacco Smoke Pollution] results in increased expression of IL6 protein] (PMID 28951138)
- Curcumin inhibits the reaction [Lipopolysaccharides results in increased expression of IL6 protein] (PMID 29480285)
- dexamethasone 21-phosphate inhibits the reaction [Lipopolysaccharides results in increased expression of IL6 protein] (PMID 36996615)
- Dexmedetomidine inhibits the reaction [Lipopolysaccharides results in increased expression of and results in increased secretion of IL6 protein] (PMID 29723264)
- Dexmedetomidine inhibits the reaction [Lipopolysaccharides results in increased expression of IL6 protein] (PMID 36075570)
- Dexmedetomidine promotes the reaction [prolinedithiocarbamate inhibits the reaction [Lipopolysaccharides results in increased expression of IL6 protein]] (PMID 29723264)
- Dinoprostone inhibits the reaction [Lipopolysaccharides results in increased secretion of IL6 protein] (PMID 21803157)
- Drugs, Chinese Herbal inhibits the reaction [Lipopolysaccharides results in increased expression of IL6 protein] (PMID 34874107)
- Formaldehyde inhibits the reaction [Lipopolysaccharides results in increased expression of IL6 mRNA] (PMID 25845602, 27020608)
- Formaldehyde inhibits the reaction [Lipopolysaccharides results in increased expression of IL6 protein] (PMID 25845602)
- Formoterol Fumarate inhibits the reaction [Lipopolysaccharides results in increased secretion of IL6 protein] (PMID 10525314)
- Fulvestrant inhibits the reaction [notoginsenoside R1 inhibits the reaction [Lipopolysaccharides results in increased expression of IL6 mRNA]] (PMID 25738436)
- gadolinium chloride inhibits the reaction [Lipopolysaccharides results in increased expression of IL6 mRNA] (PMID 12127824)
- ginsenoside Rb1 inhibits the reaction [Lipopolysaccharides results in increased secretion of IL6 protein] (PMID 17655881)
- ginsenoside Rg1 inhibits the reaction [Lipopolysaccharides results in increased secretion of IL6 protein] (PMID 17655881)
- Glucosamine inhibits the reaction [Lipopolysaccharides results in increased secretion of IL6 protein] (PMID 19098112)
- [Glycolipids analog co-treated with Lipopolysaccharides] results in increased expression of IL6 mRNA (PMID 16374148)
- gossypin inhibits the reaction [Lipopolysaccharides results in increased expression of IL6 protein] (PMID 37148149)
- Heparin inhibits the reaction [[Lipopolysaccharides co-treated with Ranitidine] results in increased expression of IL6 mRNA] (PMID 16401727)
- hydroquinone inhibits the reaction [Lipopolysaccharides results in increased secretion of IL6 protein] (PMID 22717997)
- ICI 118551 inhibits the reaction [Isoproterenol inhibits the reaction [Lipopolysaccharides results in increased expression of IL6 mRNA]] (PMID 10525314, 9688336)
- ICI 118551 inhibits the reaction [Isoproterenol inhibits the reaction [Lipopolysaccharides results in increased expression of IL6 protein]] (PMID 10525314)
- ICI 118551 inhibits the reaction [Terbutaline inhibits the reaction [Lipopolysaccharides results in increased expression of IL6 protein]] (PMID 11096136)
- ICI 118551 inhibits the reaction [Terbutaline promotes the reaction [Lipopolysaccharides results in increased expression of IL6 mRNA]] (PMID 11096136)
- Isoproterenol inhibits the reaction [Lipopolysaccharides results in increased expression of IL6 mRNA] (PMID 10525314, 9688336)
- Isoproterenol inhibits the reaction [Lipopolysaccharides results in increased expression of IL6 protein] (PMID 10525314)
- [kaempferol inhibits the reaction [Lipopolysaccharides co-treated with TNF protein]] which results in increased expression of IL6 mRNA (PMID 36049518)
- [kaempferol inhibits the reaction [Lipopolysaccharides co-treated with TNF protein]] which results in increased secretion of IL6 protein (PMID 36049518)
- Lactulose inhibits the reaction [[Thioacetamide co-treated with Galactosamine co-treated with Lipopolysaccharides] results in increased expression of IL6 protein] (PMID 36414212)
- [Lipopolysaccharides co-treated with Ranitidine] results in increased expression of IL6 mRNA (PMID 16401727)
- [Lipopolysaccharides co-treated with Thymic Factor, Circulating co-treated with Zinc] results in increased secretion of IL6 protein (PMID 12639846)
- [Lipopolysaccharides co-treated with Titanium] results in increased expression of IL6 mRNA (PMID 21308757)
- [Lipopolysaccharides co-treated with TNF protein] results in increased expression of IL6 mRNA (PMID 36049518)
- [Lipopolysaccharides co-treated with TNF protein] results in increased secretion of IL6 protein (PMID 36049518)
- [Lipopolysaccharides co-treated with Tobacco Smoke Pollution] results in increased expression of IL6 protein (PMID 28951138)
- Lipopolysaccharides inhibits the reaction [Rutin results in decreased expression of IL6 mRNA] (PMID 28693884)
- Lipopolysaccharides promotes the reaction [Dinoprostone results in increased expression of IL6 protein] (PMID 7536779)
- Lipopolysaccharides promotes the reaction [Oxygen deficiency results in increased expression of IL6 mRNA] (PMID 23082119)
- Lipopolysaccharides promotes the reaction [Zymosan results in increased expression of IL6 protein] (PMID 16192389)
- Lipopolysaccharides results in increased expression of and results in increased secretion of IL6 protein (PMID 29723264)
- loganin inhibits the reaction [Lipopolysaccharides results in increased expression of IL6 mRNA] (PMID 35279615)
- MAP2K1 protein promotes the reaction [Lipopolysaccharides results in increased expression of IL6 protein] (PMID 10469353)
- MAPK1 protein promotes the reaction [Lipopolysaccharides results in increased expression of IL6 protein] (PMID 10469353)
- MIR141 inhibits the reaction [Lipopolysaccharides results in increased expression of IL6 mRNA] (PMID 34289745)
- MIR141 inhibits the reaction [Lipopolysaccharides results in increased expression of IL6 protein] (PMID 34289745)
- morroniside inhibits the reaction [Lipopolysaccharides results in increased expression of IL6 mRNA] (PMID 35279615)
- NANOG inhibits the reaction [Lipopolysaccharides results in increased expression of IL6 mRNA] (PMID 22200792)
- NANOG inhibits the reaction [Lipopolysaccharides results in increased expression of IL6 protein] (PMID 22200792)
- [NCL protein results in increased uptake of Lipopolysaccharides] which results in increased expression of IL6 protein (PMID 21309751)
- NFE2L2 protein affects the reaction [Probucol inhibits the reaction [Lipopolysaccharides results in increased expression of IL6 protein]] (PMID 28881715)
- notoginsenoside R1 inhibits the reaction [Lipopolysaccharides results in increased expression of IL6 mRNA] (PMID 25738436)
- notoginsenoside R1 inhibits the reaction [Lipopolysaccharides results in increased secretion of IL6 protein] (PMID 17655881)
- oxymatrine inhibits the reaction [Lipopolysaccharides results in increased expression of IL6 mRNA] (PMID 23568217)
- [Particulate Matter co-treated with Lipopolysaccharides] results in increased expression of IL6 protein (PMID 35285579)
- Pentoxifylline inhibits the reaction [Ranitidine promotes the reaction [Lipopolysaccharides results in increased expression of IL6 protein]] (PMID 17698507)
- platycodin D inhibits the reaction [Lipopolysaccharides results in increased expression of IL6 protein] (PMID 29375565)
- Probucol inhibits the reaction [Lipopolysaccharides results in increased expression of IL6 protein] (PMID 28881715)
- prolinedithiocarbamate inhibits the reaction [Lipopolysaccharides results in increased expression of IL6 protein] (PMID 29723264)
- prolinedithiocarbamate promotes the reaction [Dexmedetomidine inhibits the reaction [Lipopolysaccharides results in increased expression of IL6 protein]] (PMID 29723264)
- pyrrolidine dithiocarbamic acid inhibits the reaction [Lipopolysaccharides results in increased secretion of IL6 protein] (PMID 11970852)
- qingdu inhibits the reaction [[Thioacetamide co-treated with Galactosamine co-treated with Lipopolysaccharides] results in increased expression of IL6 protein] (PMID 36414212)
- Quercetin inhibits the reaction [17-(dimethylaminoethylamino)-17-demethoxygeldanamycin inhibits the reaction [Lipopolysaccharides results in increased expression of IL6 protein]] (PMID 27224288)
- R 121919 promotes the reaction [Lipopolysaccharides results in increased secretion of IL6 protein] (PMID 12746300)
- Raloxifene Hydrochloride inhibits the reaction [Lipopolysaccharides results in increased secretion of IL6 protein] (PMID 15953991)
- Ranitidine promotes the reaction [Lipopolysaccharides results in increased expression of IL6 protein] (PMID 16415329, 17698507)
- rhoifolin inhibits the reaction [Lipopolysaccharides results in increased secretion of IL6 protein] (PMID 32617861)
- semaglutide inhibits the reaction [Lipopolysaccharides results in increased expression of IL6 protein] (PMID 36075570)
- T0901317 inhibits the reaction [Lipopolysaccharides results in increased expression of IL6 protein] (PMID 21939782)
- Tamoxifen inhibits the reaction [Lipopolysaccharides results in increased secretion of IL6 protein] (PMID 15953991)
- Terbutaline affects the reaction [Lipopolysaccharides results in increased expression of IL6 mRNA] (PMID 10469353, 11096136)
- Terbutaline affects the reaction [Lipopolysaccharides results in increased expression of IL6 protein] (PMID 10469353)
- Terbutaline inhibits the reaction [Lipopolysaccharides results in increased expression of IL6 protein] (PMID 11096136)
- Terbutaline inhibits the reaction [Lipopolysaccharides results in increased secretion of IL6 protein] (PMID 10525314)
- Terbutaline promotes the reaction [Lipopolysaccharides results in increased expression of IL6 protein] (PMID 10857765)
- [Thioacetamide co-treated with Galactosamine co-treated with Lipopolysaccharides] results in increased expression of IL6 protein (PMID 36414212)
- tin protoporphyrin IX inhibits the reaction [cordycepin inhibits the reaction [Lipopolysaccharides results in increased secretion of IL6 protein]] (PMID 29702279)
- Triglycerides promotes the reaction [Lipopolysaccharides results in increased expression of IL6 mRNA] (PMID 18710323)
- Triglycerides promotes the reaction [Lipopolysaccharides results in increased secretion of IL6 protein] (PMID 18710323)
- VCE-003 inhibits the reaction [Lipopolysaccharides results in increased secretion of IL6 protein] (PMID 22971837)
- Vitamin K 1 inhibits the reaction [Lipopolysaccharides results in increased expression of IL6 mRNA] (PMID 16636460)
- [Lipopolysaccharides co-treated with Ranitidine] results in decreased expression of INHBE mRNA (PMID 16415329)
- Arsenic Trioxide inhibits the reaction [[Glucose co-treated with Lipopolysaccharides] results in increased secretion of INS1 protein] (PMID 30660605)
- [Glucose co-treated with Lipopolysaccharides] results in increased secretion of INS1 protein (PMID 30660605)
- Lenalidomide inhibits the reaction [Arsenic Trioxide inhibits the reaction [[Glucose co-treated with Lipopolysaccharides] results in increased secretion of INS1 protein]] (PMID 30660605)
- N-(1,2,3,5,6,7-hexahydro-S-indacen-4-ylcarbamoyl)-4-(2-hydroxy-2-propanyl)-2-furansulfonamide inhibits the reaction [Arsenic Trioxide inhibits the reaction [[Glucose co-treated with Lipopolysaccharides] results in increased secretion of INS1 protein]] (PMID 30660605)
- Taurine inhibits the reaction [Arsenic Trioxide inhibits the reaction [[Glucose co-treated with Lipopolysaccharides] results in increased secretion of INS1 protein]] (PMID 30660605)
- Ranitidine inhibits the reaction [Lipopolysaccharides results in decreased expression of INSIG1 mRNA] (PMID 16415329)
- Ranitidine inhibits the reaction [Lipopolysaccharides results in decreased expression of INSIG2 mRNA] (PMID 16415329)
- [Lipopolysaccharides co-treated with Titanium] results in decreased expression of IRAK1 mRNA (PMID 21308757)
- [Lipopolysaccharides co-treated with Titanium] results in increased expression of IRAK2 mRNA (PMID 21308757)
- [Lipopolysaccharides co-treated with Titanium] results in decreased expression of IRAK4 mRNA (PMID 21308757)
- Ranitidine promotes the reaction [Lipopolysaccharides results in increased expression of IRS2 mRNA] (PMID 16415329)
- Estrone inhibits the reaction [Lipopolysaccharides results in increased expression of ITGAM protein] (PMID 22903158)
- ginsenoside Rb1 inhibits the reaction [Lipopolysaccharides results in increased expression of ITGAM protein] (PMID 17655881)
- Lipopolysaccharides inhibits the reaction [Rutin results in increased expression of ITGAM protein] (PMID 28693884)
- notoginsenoside R1 inhibits the reaction [Lipopolysaccharides results in increased expression of ITGAM protein] (PMID 17655881)
- Estrone inhibits the reaction [Lipopolysaccharides results in increased expression of ITGAX protein] (PMID 22903158)
- ginsenoside Rb1 inhibits the reaction [Lipopolysaccharides results in increased expression of ITGB2 protein] (PMID 17655881)
- notoginsenoside R1 inhibits the reaction [Lipopolysaccharides results in increased expression of ITGB2 protein] (PMID 17655881)
- Ranitidine promotes the reaction [Lipopolysaccharides results in increased expression of ITPKC mRNA] (PMID 16415329)
- Dexamethasone inhibits the reaction [Lipopolysaccharides results in increased expression of JAG1 mRNA] (PMID 18449946)
- ethyl 6-(N-(2-chloro-4-fluorophenyl)sulfamoyl)cyclohex-1-ene-1-carboxylate inhibits the reaction [Lipopolysaccharides results in increased phosphorylation of JUN protein] (PMID 33677747)
- Ranitidine promotes the reaction [Lipopolysaccharides results in increased expression of JUN mRNA] (PMID 16415329)
- [kaempferol inhibits the reaction [Lipopolysaccharides co-treated with TNF protein]] which results in increased expression of KDR mRNA (PMID 36049518)
- [kaempferol inhibits the reaction [Lipopolysaccharides co-treated with TNF protein]] which results in increased expression of KDR protein (PMID 36049518)
- [Lipopolysaccharides co-treated with TNF protein] results in increased expression of KDR mRNA (PMID 36049518)
- [Lipopolysaccharides co-treated with TNF protein] results in increased expression of KDR protein (PMID 36049518)
- [MK 2206 inhibits the reaction [Lipopolysaccharides co-treated with TNF protein]] which results in increased expression of KDR protein (PMID 36049518)
- Heparin inhibits the reaction [[Lipopolysaccharides co-treated with Ranitidine] results in increased expression of KLF4 mRNA] (PMID 16401727)
- [Lipopolysaccharides co-treated with Ranitidine] results in increased expression of KLF4 mRNA (PMID 16401727, 16415329)
- Ranitidine promotes the reaction [Lipopolysaccharides results in increased expression of KLF6 mRNA] (PMID 16415329)
- Lipopolysaccharides promotes the reaction [KNG1 protein modified form results in increased chemical synthesis of Nitric Oxide] (PMID 29775649)
- Acetylcysteine inhibits the reaction [Lipopolysaccharides results in decreased expression of LAMP2 protein] (PMID 39031462)
- benzyloxycarbonyl-isoleucyl-glutamyl-threonyl-aspartic acid fluoromethyl ketone inhibits the reaction [Lipopolysaccharides results in decreased expression of LAMP2 protein] (PMID 39031462)
- Thioctic Acid inhibits the reaction [Lipopolysaccharides results in decreased expression of LDHC protein] (PMID 21195065)
- ethyl 6-(N-(2-chloro-4-fluorophenyl)sulfamoyl)cyclohex-1-ene-1-carboxylate inhibits the reaction [Lipopolysaccharides results in increased expression of LDLR protein] (PMID 33677747)
- SREBF2 protein affects the reaction [Lipopolysaccharides results in increased expression of LDLR protein] (PMID 33677747)
- Bezafibrate inhibits the reaction [Lipopolysaccharides results in increased expression of LEP protein] (PMID 17379010)
- Lipopolysaccharides inhibits the reaction [Thioacetamide results in increased expression of LEP protein] (PMID 17621560)
- Lipopolysaccharides inhibits the reaction [Thioacetamide results in decreased expression of LEPR mRNA] (PMID 17621560)
- Bezafibrate inhibits the reaction [Lipopolysaccharides results in decreased expression of LPL mRNA] (PMID 17379010)
- 4-phenylbutyric acid inhibits the reaction [Lipopolysaccharides results in increased lipidation of MAP1LC3B protein] (PMID 37654027)
- Sirolimus promotes the reaction [Lipopolysaccharides results in increased lipidation of MAP1LC3B protein] (PMID 37654027)
- MAP2K1 protein promotes the reaction [Lipopolysaccharides results in increased expression of TNF protein] (PMID 10469353)
- Rosiglitazone inhibits the reaction [Lipopolysaccharides results in increased phosphorylation of MAP2K1 protein] (PMID 21247645)
- Rosiglitazone inhibits the reaction [Lipopolysaccharides results in increased phosphorylation of MAP2K2 protein] (PMID 21247645)
- MAP3K14 protein affects the reaction [Manganese promotes the reaction [Lipopolysaccharides results in increased phosphorylation of NFKBIA protein]] (PMID 15010209)
- 2-(1-carboxy-2-(3-(3,5-dichlorobenzyl)-3H-imidazol-4-yl)ethylamino)-4-methylpentanoic acid inhibits the reaction [Lipopolysaccharides results in increased phosphorylation of MAPK1 protein] (PMID 27302421)
- 7-Ala-angiotensin (1-7) inhibits the reaction [Lipopolysaccharides results in increased phosphorylation of MAPK1 protein] (PMID 27302421)
- Albuterol inhibits the reaction [Lipopolysaccharides results in increased phosphorylation of and results in increased activity of MAPK1 protein] (PMID 20519841)
- alisol B 23-acetate inhibits the reaction [Lipopolysaccharides results in increased phosphorylation of MAPK1 protein] (PMID 31707400)
- Apigenin inhibits the reaction [Lipopolysaccharides results in increased phosphorylation of MAPK1 protein] (PMID 25557508)
- Curcumin inhibits the reaction [Lipopolysaccharides results in increased phosphorylation of MAPK1 protein] (PMID 16934299)
- Cysteine analog inhibits the reaction [Lipopolysaccharides results in increased phosphorylation of MAPK1 protein] (PMID 21308383)
- ICI 118551 inhibits the reaction [Terbutaline inhibits the reaction [Lipopolysaccharides results in increased activity of MAPK1 protein]] (PMID 12608646)
- [Lead co-treated with Lipopolysaccharides] results in increased phosphorylation of MAPK1 protein (PMID 16044092)
- Lipopolysaccharides results in increased phosphorylation of and results in increased activity of MAPK1 protein (PMID 10357911, 20519841)
- Plant Extracts inhibits the reaction [Lipopolysaccharides results in increased phosphorylation of MAPK1 protein] (PMID 27098997)
- Simvastatin inhibits the reaction [Lipopolysaccharides results in increased phosphorylation of MAPK1 protein] (PMID 18047562)
- Sodium Salicylate inhibits the reaction [Lipopolysaccharides results in increased phosphorylation of and results in increased activity of MAPK1 protein] (PMID 10357911)
- Terbutaline inhibits the reaction [Lipopolysaccharides results in increased activity of MAPK1 protein] (PMID 10469353, 10857765, 12608646)
- triptolide inhibits the reaction [Lipopolysaccharides results in increased phosphorylation of MAPK1 protein] (PMID 21717513)
- U 0126 inhibits the reaction [Lipopolysaccharides results in increased phosphorylation of MAPK1 protein] (PMID 16683234)
- alisol B 23-acetate inhibits the reaction [Lipopolysaccharides results in increased phosphorylation of MAPK14 protein] (PMID 31707400)
- [kaempferol inhibits the reaction [Lipopolysaccharides co-treated with TNF protein]] which results in increased phosphorylation of MAPK14 protein (PMID 36049518)
- [Lipopolysaccharides co-treated with TNF protein] results in increased phosphorylation of MAPK14 protein (PMID 36049518)
- [SB 203580 inhibits the reaction [Lipopolysaccharides co-treated with TNF protein]] which results in increased phosphorylation of MAPK14 protein (PMID 36049518)
- 2-(1-carboxy-2-(3-(3,5-dichlorobenzyl)-3H-imidazol-4-yl)ethylamino)-4-methylpentanoic acid inhibits the reaction [Lipopolysaccharides results in increased phosphorylation of MAPK3 protein] (PMID 27302421)
- 7-Ala-angiotensin (1-7) inhibits the reaction [Lipopolysaccharides results in increased phosphorylation of MAPK3 protein] (PMID 27302421)
- Albuterol inhibits the reaction [Lipopolysaccharides results in increased phosphorylation of and results in increased activity of MAPK3 protein] (PMID 20519841)
- Apigenin inhibits the reaction [Lipopolysaccharides results in increased phosphorylation of MAPK3 protein] (PMID 25557508)
- Curcumin inhibits the reaction [Lipopolysaccharides results in increased phosphorylation of MAPK3 protein] (PMID 16934299)
- Cysteine analog inhibits the reaction [Lipopolysaccharides results in increased phosphorylation of MAPK3 protein] (PMID 21308383)
- ICI 118551 inhibits the reaction [Terbutaline inhibits the reaction [Lipopolysaccharides results in increased activity of MAPK3 protein]] (PMID 12608646)
- [Lead co-treated with Lipopolysaccharides] results in increased phosphorylation of MAPK3 protein (PMID 16044092)
- Lipopolysaccharides results in increased phosphorylation of and results in increased activity of MAPK3 protein (PMID 10357911, 20519841)
- MAPK3 protein promotes the reaction [Lipopolysaccharides results in increased expression of TNF protein] (PMID 10469353)
- Plant Extracts inhibits the reaction [Lipopolysaccharides results in increased phosphorylation of MAPK3 protein] (PMID 27098997)
- Simvastatin inhibits the reaction [Lipopolysaccharides results in increased phosphorylation of MAPK3 protein] (PMID 18047562)
- Sodium Salicylate inhibits the reaction [Lipopolysaccharides results in increased phosphorylation of and results in increased activity of MAPK3 protein] (PMID 10357911)
- Terbutaline inhibits the reaction [Lipopolysaccharides results in increased activity of MAPK3 protein] (PMID 10469353, 10857765, 12608646)
- triptolide inhibits the reaction [Lipopolysaccharides results in increased phosphorylation of MAPK3 protein] (PMID 21717513)
- U 0126 inhibits the reaction [Lipopolysaccharides results in increased phosphorylation of MAPK3 protein] (PMID 16683234)
- Apigenin inhibits the reaction [Lipopolysaccharides results in increased phosphorylation of MAPK8 protein] (PMID 25557508)
- Curcumin inhibits the reaction [Lipopolysaccharides results in increased phosphorylation of MAPK8 protein] (PMID 16934299)
- Simvastatin inhibits the reaction [Lipopolysaccharides results in increased phosphorylation of MAPK8 protein] (PMID 18047562)
- Apigenin inhibits the reaction [Lipopolysaccharides results in increased phosphorylation of MAPK9 protein] (PMID 25557508)
- [Lipopolysaccharides co-treated with Ranitidine] results in increased expression of MAPKAPK2 mRNA (PMID 16401727, 16415329)
- Lactulose inhibits the reaction [[Thioacetamide co-treated with Galactosamine co-treated with Lipopolysaccharides] results in decreased expression of MAZ mRNA] (PMID 36414212)
- Lactulose inhibits the reaction [[Thioacetamide co-treated with Galactosamine co-treated with Lipopolysaccharides] results in decreased expression of MAZ protein] (PMID 36414212)
